tyramine
Type: small molecule
Organism: Homo sapiens
Identifier: CHEBI:15760

Curated causal relations that act on it:
DDC (Aromatic-L-amino-acid decarboxylase) up-regulates the quantity of tyramine (small molecule) by chemical modification.
  Evidence (NBK536726; Homo sapiens; brain): Under specific conditions, dopamine can also be synthesized by a minor pathway, in which L-tyrosine is converted into p-tyramine (mediated by AADC), with subsequent hydroxylation to dopamine by the enzyme CYP2D6 (Cytochrome P450 2D6) which is found in the substantia nigra of human brain

tyrosine (small molecule) up-regulates the quantity of tyramine (small molecule) as its precursor.
  Evidence (NBK536726; Homo sapiens; brain): Under specific conditions, dopamine can also be synthesized by a minor pathway, in which L-tyrosine is converted into p-tyramine (mediated by AADC), with subsequent hydroxylation to dopamine by the enzyme CYP2D6 (Cytochrome P450 2D6) which is found in the substantia nigra of human brain

CYP2D6 (Cytochrome P450 2D6) down-regulates the quantity of tyramine (small molecule) by chemical modification.
  Evidence (NBK536726; Homo sapiens; brain): Under specific conditions, dopamine can also be synthesized by a minor pathway, in which L-tyrosine is converted into p-tyramine (mediated by AADC), with subsequent hydroxylation to dopamine by the enzyme CYP2D6 (Cytochrome P450 2D6) which is found in the substantia nigra of human brain